Poloxamer
organism not stated, Comparative Toxicogenomics Database, MeSH D020442

Interactions in context:
- Poloxamer inhibits the reaction [ALB protein binds to Nanotubes, Carbon] (PMID 17709331)
- Poloxamer results in decreased activity of [ALB protein binds to Nanotubes, Carbon] (PMID 17709331)
